One subsystem of OptFlux repository model iRR1083, a genome-scale metabolic model of Salmonella enterica subsp. enterica serovar Typhimurium str. LT2: 2 reactions and 2 genes.

- ATP + L Glutamate + Ammonium -> ADP + L Glutamine + H + Phosphate in the cytosol. glutamine synthetase (EC 6.3.1.2), encoded by glnA.
- ATP + L Glutamine + tRNA Gln HOX -> AMP + L Glutaminyl tRNA Gln + Diphosphate in the cytosol. Glutaminyl tRNA synthetase (EC 6.1.1.18), encoded by glnS.

Genes: glnA, glnS

Subsystem: Glutamine Metabolism